Pathway figure: P53 signaling pathway of the large yellow croaker (Larimichthys crocea) responds to acute cold stress: evidence via spatiotemporal expression analysis of p53, p21, MDM2, IGF-1, Gadd45, Fas, and Akt
Paper: The p53 signaling pathway of the large yellow croaker (Larimichthys crocea) responds to acute cold stress: evidence via spatiotemporal expression analysis of p53, p21, MDM2, IGF-1, Gadd45, Fas, and Akt. Baoying Qian, et al. PeerJ. 2020;8:e10532. PMC7751413, F1
Candidate Homo sapiens genes, from OCR of the figure and alias matching: CASP8, CDK6, CDK4, FAS, MTOR, PTEN, TSC2, MDM2, COP1, SIAH1

Caption: Enriched gene networks associated with cell cycle arrest, apoptosis, p53 negative feedback, and DNA repair and damage prevention. Brown indicates up-regulated, blue indicates down-regulated, white indicates no changes. Full names of abbreviated genes are listed in Abbreviation.
